MNT: pathway-derived functional interactions
Reactome functional interaction network. Organism: Homo sapiens.

MNT is acted on by [expression control] EGR1, JUND, SP1, TCF7L2.